A human gene variant entry

## Variations
mutations; OmimVar: 601604

## Networks
JAK-STAT signaling (nt06518)

## Diseases
IFN-gamma/IL-12 axis (H00089)

This variant is IL12RB1 mutation.
KEGG variant 3594v1, Homo sapiens
Type: Loss of function
Gene: IL12RB1  interleukin-12 receptor subunit beta-1 isoform 1 precursor

## References
Altare F et al. Impairment of mycobacterial immunity in human interleukin-12 receptor deficiency. Science 280:1432-5 (1998) PMID:9603732
